EphB5 (EPH receptor A7)
Gallus gallus, Phospho.ELM

Substrates and sites (1):
- EPHB6 (EPH receptor A7): Y594 IFKSKRRETPYTDRLQQYIST; Y601 ETPYTDRLQQYISTRGLGVKY; PMID 10572014
